Theoretical schematic view of the synthesis of methionine and cysteine in Phytophthora and effects of DMTS (red) and MMTS (green)
A sulfur-containing volatile emitted by potato-associated bacteria confers protection against late blight through direct anti-oomycete activity. Delphine Chinchilla, et al. Sci Rep. 2019;9:18778. PMC6937334, F8

Theoretical schematic view of the synthesis of methionine and cysteine in Phytophthora and effects of DMTS (red) and MMTS (green). In plants, sulfide is incorporated by the cysteine synthase into O-acetylserine to produce cysteine (C = cysteine pathway). In fungi, the main pathway involves the synthesis of cystathionine from O-acetylhomoserine as substrate for the homoserine O-acetyltransferase. From cystathionine, the activity of the cystathionine γ lyase in the reverse trans-sulfuration pathway (R) results in cysteine production. The methionine synthesis pathway (M) involves the γ cystathionine synthase and the cystathionine β lyase, which synthetize homocysteine, the precursor for methionine. Methionine can be synthetized from homocysteine by the methionine synthase using folate as methyl donor or by the homocysteine S-methyltransferase using homocysteine and S-adenosyl methionine (SAM). All reactions depicted in this schema are controlled by enzymes annotated in the KEGG for P. infestans. The thiosulfate pathway does not seem to exist in Phytophthora. Also highlighted is the significance of cysteine as substrate for cysteine desulfurases to produce important cofactors (molybdenum cofactor, Fe-S clusters) and to thiolate tRNA (MST = mercaptopyruvate sulfurtransferase). Glutathione, coenzyme A, taurocyamine are also important sulfur compound produced from cysteine in Phytophthora. Methionine, besides being an important amino acid for proteins, is metabolized to S-adenosyl methionine (SAM), which participates in the methylation of nucleic acids or histones, or the synthesis of polyamines. Modifications in protein amounts observed upon sVOC treatments are shown in red (DMTS) and green (MMTS).
